N(7)-methylguanine-tRNA biosynthesis in Maricaulis maris (strain MCS10) (Caulobacter maris)

Class: tRNA modification

Member: tRNA (guanine-N(7)-)-methyltransferase, gene trmB (Mmar10_3039), UniProt Q0AK73, EC 2.1.1.33
  guanosine(46) in tRNA + S-adenosyl-L-methionine = N(7)-methylguanosine(46) in tRNA + S-adenosyl-L-homocysteine [RHEA:42708]
  Function: Catalyzes the formation of N(7)-methylguanine at position 46 (m7G46) in tRNA.
  Evidence for the pathway: by sequence model
